Automatic matches of the figure's words to Homo sapiens gene names (unchecked): ATP5PO, LARGE1, PSME1

Caption: (A) The ubiquitin-proteasome pathway. Conjugation of ubiquitin to the target protein: 1) activation of ubiquitin by E1. 2) Transfer of the activated ubiquitin moiety to a member of the E2 family of enzymes. 3) Formation of a binary complex between E3 and the protein substrate. 4) Formation of a ternary E2-E3-protein substrate complex. 5) Transfer of the activated ubiquitin moiety from E2 to E3. 6) Synthesis of protein substrate-anchored polyubiquitin chain. 7) Recycling of E2 and E3. Degradation of the polyubiquitin-conjugated substrate by the proteasome: 8) Transfer of the protein substrate-ubiquitin adduct to the symmetrical 19S-20S-19S proteasome. 9) Transfer of the protein substrate-ubiquitin adduct to the putative asymmetrical 19S-20S-PA28 proteasome. 10) Generation of large peptides by the symmetrical 19S-20S-19S proteasome. 11) “Trimming” of the large peptides into precise antigenic epitopes in a two-step mechanism by the asymmetrical 19S-20S-PA28 or the symmetrical PA28-20S-PA28 proteasomes. 12) Generation of free amino acids by the symmetrical or asymmetrical PA28-containing proteasomes. 13) Recycling of ubiquitin by ubiquitin C-terminal hydrolases (isopeptidases). Ub-R denotes ubiquitin chain receptor (binding) subunit of the 19S complex. (B) The (αβ)3 structure of the PA28 complex.
Paper: The ubiquitin-proteasome pathway: The complexity and myriad functions  of proteins death. Aaron Ciechanover, et al. Proc Natl Acad Sci U S A. 1998 Mar 17;95(6):2727-2730. PMC34259, Figure 1
Pathway figure: The ubiquitin-proteasome pathway
